Reaction: (Z)-1-(L-cystein-S-yl)-N-hydroxy-omega-(methylsulfanyl)heptan-1-imine (MNXM12912) + H2O (WATER) = pyruvate (MNXM23) + NH4(+) (MNXM729302) + (Z)-omega-(methylsulfanyl)heptyl-thiohydroximate (MNXM8211)
Mass and charge balanced.
Compounds:
- (Z)-1-(L-cystein-S-yl)-N-hydroxy-omega-(methylsulfanyl)heptan-1-imine (MNXM12912; metacycM:CPDQT-408), C11H22N2O3S2, charge 0, SMILES CSCCCCCC/C(=N/O)SC[C@H]([NH3+])C(=O)[O-]
- H2O (WATER; mnx:WATER), H2O, charge 0, SMILES [H]O[H]
- pyruvate (MNXM23; chebi:15361), C3H3O3, charge -1, SMILES CC(=O)C(=O)[O-]
- NH4(+) (MNXM729302; chebi:28938), H4N, charge 1, SMILES [H][N+]([H])([H])[H]
- (Z)-omega-(methylsulfanyl)heptyl-thiohydroximate (MNXM8211; metacycM:CPDQT-413), C8H17NOS2, charge 0, SMILES CSCCCCCC/C(S)=N/O

The same reaction in each source database:
- MetaCyc: (Z)-1-(L-cystein-S-yl)-N-hydroxy-omega-(methylsulfanyl)heptan-1-imine + H2O => (Z)-omega-(methylsulfanyl)heptyl-thiohydroximate + pyruvate + ammonium
- ModelSEED: H2O + S-7-methylthioheptylhydroximoyl-L-cysteine = NH3 + Pyruvate + H+ + 7-methylthioheptylhydroximate
- ModelSEED: H2O + S-7-methylthioheptylhydroximoyl-L-cysteine = Pyruvate + H+ + NH4+ + 7-methylthioheptylhydroximate

Names: RXNQT-4321.c; cysteine-S-conjugate beta-lyase
EC numbers: 4.4.1.-; 4.4.1.13 (cysteine-S-conjugate beta-lyase)
Source identifiers: MetaCyc RXNQT-4321, ModelSEED rxn27043, ModelSEED rxn44795
MetaNetX MNXR123832
